# FliA regulon

Organism: Desulfovibrio vulgaris Hildenborough
Source: RegPrecise 3
Regulator type: Transcription factor
Size: 16 genes in 10 operons
Method: comparative genomics reconstruction; positions are relative to the first gene's start codon

Regulated operons:
- DVU2606-DVU2607-motA-3-motB. Site: TCATGCTC-(11)-GCCGATGC at -255 (score 6.4). Genes: DVU2606: hypothetical protein; DVU2607: hypothetical protein; motA-3 (DVU2608): flagellar motor protein MotA; motB (DVU2609): Flagellar motor rotation protein MotB.
- fliD-fliS-DVU0861. Site: TAAAGCTC-(12)-GCCGATAA at -127 (score 8.2). Genes: fliD (DVU0863): Flagellar hook-associated protein FliD; fliS (DVU0862): Flagellar biosynthesis protein FliS; DVU0861: glycosyl transferase, group 1 family protein.
- DVU0524-flgM. Sites: TAAAGAAG-(11)-GCCGATGA at -138 (score 7.5); TAAAGTTC-(11)-TCCGATAA at -48 (score 8.1). Genes: DVU0524: hypothetical protein; flgM (DVU0523): negative regulator of flagellin synthesis FlgM.
- flaD. Site: TAAAGTCC-(11)-GCCGATAC at -131 (score 8). Genes: flaD (DVU2082): flagellin, putative.
- DVU2948. Site: TAAAGTTC-(11)-TCCGATAC at -63 (score 7.9). Genes: DVU2948: flagellin domain protein.
- DVU1857. Site: TAAAGCAC-(11)-GCCGATAC at -145 (score 7.8). Genes: DVU1857: methyl-accepting chemotaxis protein.
- DVU1073. Site: TAAAGTAT-(11)-GCCGATAC at -77 (score 8.1). Genes: DVU1073: conserved domain protein.
- DVU1339. Site: TCAAGCAT-(11)-GCCGATAG at -67 (score 7.2). Genes: DVU1339: lipoprotein, putative.
- DVU0976. Site: TCAAGTCG-(11)-GCCGATAT at -62 (score 7.1). Genes: DVU0976: response regulator receiver protein.
- cheA-3. Site: TAAAGATG-(11)-GCCGATAA at -115 (score 8.1). Genes: cheA-3 (DVU2072): chemotaxis protein CheA.

Biological process: Motility
Regulator family: Sigma70
Regulator locus tag: DVU3229
Regulog: FliA - Desulfovibrionales
